A biochemical reaction

Equation
ATP + Dihydropteroate + L-Glutamate <=> ADP + Orthophosphate + Dihydrofolate

Compounds
  ATP (C00002, C10H16N5O13P3)
  ADP (C00008, C10H15N5O10P2)
  Orthophosphate (C00009, H3PO4)
  L-Glutamate (C00025, C5H9NO4)
  Dihydrofolate (C00415, C19H21N7O6)
  Dihydropteroate (C00921, C14H14N6O3)

Substrate-product pairs
  ATP / ADP (RC00002)
  L-Glutamate / Dihydrofolate (RC00064)
  Dihydrofolate / Dihydropteroate (RC00162)

Pathways
  Folate biosynthesis (map00790)
  Metabolic pathways (map01100)
  Biosynthesis of cofactors (map01240)

Modules
  Tetrahydrofolate biosynthesis, GTP => THF (M00126)
  Tetrahydrofolate biosynthesis, mediated by ribA and trpF, GTP => THF (M00840)
  Tetrahydrofolate biosynthesis, mediated by PTPS, GTP => THF (M00841)

Name of this reaction: 7,8-dihydropteroate:L-glutamate ligase (ADP-forming)
KEGG reaction R02237

Enzymes
  dihydrofolate synthase (EC 6.3.2.12)
  tetrahydrofolate synthase (EC 6.3.2.17)

Orthologs
  folylpolyglutamate synthase (FPGS, K01930): human FPGS; budding yeast MET7; Arabidopsis DFC, DFD, DFB
  dihydrofolate synthase / folylpolyglutamate synthase (folC, K11754): E. coli folC
  dihydrofolate synthase (DHFS, K20457): budding yeast RMA1, FOL3; Arabidopsis GLA1
  dihydrofolate synthase / folylpolyglutamate synthase (folC2, K22099)
  dihydrofolate synthase / dihydropteroate synthase (folCP, K24102)

Cross-references
  RHEA: 23587
